A biochemical reaction

## Equation
2 Columbamine + Oxygen <=> 2 Berberine + 2 H2O

## Compounds
* H2O (C00001, H2O)
* Oxygen (C00007, O2)
* Berberine (C00757, C20H18NO4)
* Columbamine (C01795, C20H20NO4)

## Substrate-product pairs
* Berberine / Columbamine (RC00925)

## Pathways
* Isoquinoline alkaloid biosynthesis (map00950)
* Biosynthesis of secondary metabolites (map01110)

The reaction described above: columbamine:oxygen oxidoreductase (cyclizing)
KEGG reaction R00044

## Enzymes
* columbamine oxidase (EC 1.21.3.2)

## Cross-references
* RHEA: 23567
